MNXR157128: Triacylglycerol octadecanoate exchange

Reaction: Triacylglycerol octadecanoate [side 1] = Triacylglycerol octadecanoate [side 2]
Mass and charge balanced. Transport between compartments.

The same reaction in each source database:
- BiGG EX_tag180_e (Triacylglycerol octadecanoate exchange): Triacylglycerol  octadecanoate [model boundary] = Triacylglycerol  octadecanoate [extracellular]
